Organism: Bos taurus
Type: enzyme
EC: 2.7.8.1
General function: Involved in ethanolaminephosphotransferase activity
Specific function: Catalyzes phosphatidylethanolamine biosynthesis from CDP-ethanolamine. It thereby plays a central role in the formation and maintenance of vesicular membranes. Involved in the foramtion of phosphatidylethanolamine via 'Kennedy' pathway

Reactions
CDP-Ethanolamine + DG(15:0/20:3(8Z,11Z,14Z)/0:0) => Cytidine monophosphate + PE(15:0/20:3(8Z,11Z,14Z))
CDP-Ethanolamine + DG(15:0/20:4(5Z,8Z,11Z,14Z)/0:0) => Cytidine monophosphate + PE(15:0/20:4(5Z,8Z,11Z,14Z))
CDP-Ethanolamine + DG(15:0/20:4(8Z,11Z,14Z,17Z)/0:0) => Cytidine monophosphate + PE(15:0/20:4(8Z,11Z,14Z,17Z))
CDP-Ethanolamine + DG(15:0/20:5(5Z,8Z,11Z,14Z,17Z)/0:0) => Cytidine monophosphate + PE(15:0/20:5(5Z,8Z,11Z,14Z,17Z))
CDP-Ethanolamine + DG(15:0/22:0/0:0) => Cytidine monophosphate + PE(15:0/22:0)
CDP-Ethanolamine + DG(15:0/22:1(13Z)/0:0) => Cytidine monophosphate + PE(15:0/22:1(13Z))
CDP-Ethanolamine + DG(15:0/22:2(13Z,16Z)/0:0) => Cytidine monophosphate + PE(15:0/22:2(13Z,16Z))
CDP-Ethanolamine + DG(15:0/22:4(7Z,10Z,13Z,16Z)/0:0) => Cytidine monophosphate + PE(15:0/22:4(7Z,10Z,13Z,16Z))
CDP-Ethanolamine + DG(15:0/22:5(4Z,7Z,10Z,13Z,16Z)/0:0) => Cytidine monophosphate + PE(15:0/22:5(4Z,7Z,10Z,13Z,16Z))
CDP-Ethanolamine + DG(15:0/22:5(7Z,10Z,13Z,16Z,19Z)/0:0) => Cytidine monophosphate + PE(15:0/22:5(7Z,10Z,13Z,16Z,19Z))
CDP-Ethanolamine + DG(16:0/16:0/0:0) => Cytidine monophosphate + PE(16:0/16:0)
CDP-Ethanolamine + DG(15:0/22:6(4Z,7Z,10Z,13Z,16Z,19Z)/0:0) => Cytidine monophosphate + PE(15:0/22:6(4Z,7Z,10Z,13Z,16Z,19Z))
CDP-Ethanolamine + DG(15:0/24:0/0:0) => Cytidine monophosphate + PE(15:0/24:0)
CDP-Ethanolamine + DG(15:0/24:1(15Z)/0:0) => Cytidine monophosphate + PE(15:0/24:1(15Z))
CDP-Ethanolamine + DG(16:0/16:1(9Z)/0:0) => Cytidine monophosphate + PE(16:0/16:1(9Z))
CDP-Ethanolamine + DG(16:0/18:0/0:0) => Cytidine monophosphate + PE(16:0/18:0)
CDP-Ethanolamine + DG(16:0/18:1(11Z)/0:0) => Cytidine monophosphate + PE(16:0/18:1(11Z))
CDP-Ethanolamine + DG(16:0/18:1(9Z)/0:0) => Cytidine monophosphate + PE(16:0/18:1(9Z))
CDP-Ethanolamine + DG(16:0/18:2(9Z,12Z)/0:0) => Cytidine monophosphate + PE(16:0/18:2(9Z,12Z))
CDP-Ethanolamine + DG(16:0/18:3(6Z,9Z,12Z)/0:0) => Cytidine monophosphate + PE(16:0/18:3(6Z,9Z,12Z))
CDP-Ethanolamine + DG(16:0/18:3(9Z,12Z,15Z)/0:0) => Cytidine monophosphate + PE(16:0/18:3(9Z,12Z,15Z))
CDP-Ethanolamine + DG(16:0/18:4(6Z,9Z,12Z,15Z)/0:0) => Cytidine monophosphate + PE(16:0/18:4(6Z,9Z,12Z,15Z))
CDP-Ethanolamine + DG(16:0/20:0/0:0) => Cytidine monophosphate + PE(16:0/20:0)
CDP-Ethanolamine + DG(16:0/20:1(11Z)/0:0) => Cytidine monophosphate + PE(16:0/20:1(11Z))
CDP-Ethanolamine + DG(16:0/20:2(11Z,14Z)/0:0) => Cytidine monophosphate + PE(16:0/20:2(11Z,14Z))
CDP-Ethanolamine + DG(16:0/20:3(5Z,8Z,11Z)/0:0) => Cytidine monophosphate + PE(16:0/20:3(5Z,8Z,11Z))
CDP-Ethanolamine + DG(16:0/20:3(8Z,11Z,14Z)/0:0) => Cytidine monophosphate + PE(16:0/20:3(8Z,11Z,14Z))
CDP-Ethanolamine + DG(16:0/20:4(5Z,8Z,11Z,14Z)/0:0) => Cytidine monophosphate + PE(16:0/20:4(5Z,8Z,11Z,14Z))
CDP-Ethanolamine + DG(16:0/20:5(5Z,8Z,11Z,14Z,17Z)/0:0) => Cytidine monophosphate + PE(16:0/20:5(5Z,8Z,11Z,14Z,17Z))
CDP-Ethanolamine + DG(16:0/22:0/0:0) => Cytidine monophosphate + PE(16:0/22:0)
CDP-Ethanolamine + DG(16:0/22:1(13Z)/0:0) => Cytidine monophosphate + PE(16:0/22:1(13Z))
CDP-Ethanolamine + DG(16:0/22:2(13Z,16Z)/0:0) => Cytidine monophosphate + PE(16:0/22:2(13Z,16Z))
CDP-Ethanolamine + DG(16:0/22:4(7Z,10Z,13Z,16Z)/0:0) => Cytidine monophosphate + PE(16:0/22:4(7Z,10Z,13Z,16Z))
CDP-Ethanolamine + DG(16:0/22:5(4Z,7Z,10Z,13Z,16Z)/0:0) => Cytidine monophosphate + PE(16:0/22:5(4Z,7Z,10Z,13Z,16Z))
CDP-Ethanolamine + DG(16:0/22:5(7Z,10Z,13Z,16Z,19Z)/0:0) => Cytidine monophosphate + PE(16:0/22:5(7Z,10Z,13Z,16Z,19Z))
CDP-Ethanolamine + DG(16:0/22:6(4Z,7Z,10Z,13Z,16Z,19Z)/0:0) => Cytidine monophosphate + PE(16:0/22:6(4Z,7Z,10Z,13Z,16Z,19Z))
CDP-Ethanolamine + DG(16:0/24:0/0:0) => Cytidine monophosphate + PE(16:0/24:0)
CDP-Ethanolamine + DG(16:0/24:1(15Z)/0:0) => Cytidine monophosphate + PE(16:0/24:1(15Z))
CDP-Ethanolamine + DG(16:1(9Z)/16:1(9Z)/0:0) => Cytidine monophosphate + PE(16:1(9Z)/16:1(9Z))
CDP-Ethanolamine + DG(16:1(9Z)/18:0/0:0) => Cytidine monophosphate + PE(16:1(9Z)/18:0)
CDP-Ethanolamine + DG(16:1(9Z)/18:1(11Z)/0:0) => Cytidine monophosphate + PE(16:1(9Z)/18:1(11Z))
CDP-Ethanolamine + DG(16:1(9Z)/18:1(9Z)/0:0) => Cytidine monophosphate + PE(16:1(9Z)/18:1(9Z))
CDP-Ethanolamine + DG(16:1(9Z)/18:2(9Z,12Z)/0:0) => Cytidine monophosphate + PE(16:1(9Z)/18:2(9Z,12Z))
CDP-Ethanolamine + DG(16:1(9Z)/18:3(6Z,9Z,12Z)/0:0) => Cytidine monophosphate + PE(16:1(9Z)/18:3(6Z,9Z,12Z))
CDP-Ethanolamine + DG(16:1(9Z)/18:3(9Z,12Z,15Z)/0:0) => Cytidine monophosphate + PE(16:1(9Z)/18:3(9Z,12Z,15Z))
CDP-Ethanolamine + DG(16:1(9Z)/18:4(6Z,9Z,12Z,15Z)/0:0) => Cytidine monophosphate + PE(16:1(9Z)/18:4(6Z,9Z,12Z,15Z))
CDP-Ethanolamine + DG(16:1(9Z)/20:0/0:0) => Cytidine monophosphate + PE(16:1(9Z)/20:0)
CDP-Ethanolamine + DG(16:1(9Z)/20:1(11Z)/0:0) => Cytidine monophosphate + PE(16:1(9Z)/20:1(11Z))
CDP-Ethanolamine + DG(16:1(9Z)/20:2(11Z,14Z)/0:0) => Cytidine monophosphate + PE(16:1(9Z)/20:2(11Z,14Z))
CDP-Ethanolamine + DG(16:1(9Z)/20:3(5Z,8Z,11Z)/0:0) => Cytidine monophosphate + PE(16:1(9Z)/20:3(5Z,8Z,11Z))
CDP-Ethanolamine + DG(16:1(9Z)/20:3(8Z,11Z,14Z)/0:0) => Cytidine monophosphate + PE(16:1(9Z)/20:3(8Z,11Z,14Z))
CDP-Ethanolamine + DG(16:1(9Z)/20:4(5Z,8Z,11Z,14Z)/0:0) => Cytidine monophosphate + PE(16:1(9Z)/20:4(5Z,8Z,11Z,14Z))
CDP-Ethanolamine + DG(16:1(9Z)/20:4(8Z,11Z,14Z,17Z)/0:0) => Cytidine monophosphate + PE(16:1(9Z)/20:4(8Z,11Z,14Z,17Z))
CDP-Ethanolamine + DG(16:1(9Z)/20:5(5Z,8Z,11Z,14Z,17Z)/0:0) => Cytidine monophosphate + PE(16:1(9Z)/20:5(5Z,8Z,11Z,14Z,17Z))
CDP-Ethanolamine + DG(16:1(9Z)/22:0/0:0) => Cytidine monophosphate + PE(16:1(9Z)/22:0)
CDP-Ethanolamine + DG(16:1(9Z)/22:1(13Z)/0:0) => Cytidine monophosphate + PE(16:1(9Z)/22:1(13Z))
CDP-Ethanolamine + DG(16:1(9Z)/22:2(13Z,16Z)/0:0) => Cytidine monophosphate + PE(16:1(9Z)/22:2(13Z,16Z))
CDP-Ethanolamine + DG(16:1(9Z)/22:4(7Z,10Z,13Z,16Z)/0:0) => Cytidine monophosphate + PE(16:1(9Z)/22:4(7Z,10Z,13Z,16Z))
CDP-Ethanolamine + DG(16:1(9Z)/22:5(4Z,7Z,10Z,13Z,16Z)/0:0) => Cytidine monophosphate + PE(16:1(9Z)/22:5(4Z,7Z,10Z,13Z,16Z))
CDP-Ethanolamine + DG(16:1(9Z)/22:5(7Z,10Z,13Z,16Z,19Z)/0:0) => Cytidine monophosphate + PE(16:1(9Z)/22:5(7Z,10Z,13Z,16Z,19Z))
CDP-Ethanolamine + DG(16:1(9Z)/22:6(4Z,7Z,10Z,13Z,16Z,19Z)/0:0) => Cytidine monophosphate + PE(16:1(9Z)/22:6(4Z,7Z,10Z,13Z,16Z,19Z))
CDP-Ethanolamine + DG(16:1(9Z)/24:0/0:0) => Cytidine monophosphate + PE(16:1(9Z)/24:0)
CDP-Ethanolamine + DG(16:1(9Z)/24:1(15Z)/0:0) => Cytidine monophosphate + PE(16:1(9Z)/24:1(15Z))
CDP-Ethanolamine + DG(18:0/18:0/0:0) => Cytidine monophosphate + PE(18:0/18:0)
CDP-Ethanolamine + DG(18:0/18:1(11Z)/0:0) => Cytidine monophosphate + PE(18:0/18:1(11Z))
CDP-Ethanolamine + DG(18:0/18:1(9Z)/0:0) => Cytidine monophosphate + PE(18:0/18:1(9Z))
CDP-Ethanolamine + DG(18:0/18:2(9Z,12Z)/0:0) => Cytidine monophosphate + PE(18:0/18:2(9Z,12Z))
CDP-Ethanolamine + DG(18:0/18:3(6Z,9Z,12Z)/0:0) => Cytidine monophosphate + PE(18:0/18:3(6Z,9Z,12Z))
CDP-Ethanolamine + DG(18:0/18:3(9Z,12Z,15Z)/0:0) => Cytidine monophosphate + PE(18:0/18:3(9Z,12Z,15Z))
CDP-Ethanolamine + DG(18:0/18:4(6Z,9Z,12Z,15Z)/0:0) => Cytidine monophosphate + PE(18:0/18:4(6Z,9Z,12Z,15Z))
CDP-Ethanolamine + DG(18:0/20:0/0:0) => Cytidine monophosphate + PE(18:0/20:0)
CDP-Ethanolamine + DG(18:0/20:1(11Z)/0:0) => Cytidine monophosphate + PE(18:0/20:1(11Z))
CDP-Ethanolamine + DG(18:0/20:2(11Z,14Z)/0:0) => Cytidine monophosphate + PE(18:0/20:2(11Z,14Z))
CDP-Ethanolamine + DG(18:0/20:3(5Z,8Z,11Z)/0:0) => Cytidine monophosphate + PE(18:0/20:3(5Z,8Z,11Z))
CDP-Ethanolamine + DG(18:0/20:3(8Z,11Z,14Z)/0:0) => Cytidine monophosphate + PE(18:0/20:3(8Z,11Z,14Z))
CDP-Ethanolamine + DG(18:0/20:4(5Z,8Z,11Z,14Z)/0:0) => Cytidine monophosphate + PE(18:0/20:4(5Z,8Z,11Z,14Z))
CDP-Ethanolamine + DG(18:0/20:4(8Z,11Z,14Z,17Z)/0:0) => Cytidine monophosphate + PE(18:0/20:4(8Z,11Z,14Z,17Z))
CDP-Ethanolamine + DG(18:0/20:5(5Z,8Z,11Z,14Z,17Z)/0:0) => Cytidine monophosphate + PE(18:0/20:5(5Z,8Z,11Z,14Z,17Z))
CDP-Ethanolamine + DG(18:0/22:0/0:0) => Cytidine monophosphate + PE(18:0/22:0)
CDP-Ethanolamine + DG(18:0/22:1(13Z)/0:0) => Cytidine monophosphate + PE(18:0/22:1(13Z))
CDP-Ethanolamine + DG(18:0/22:2(13Z,16Z)/0:0) => Cytidine monophosphate + PE(18:0/22:2(13Z,16Z))
CDP-Ethanolamine + DG(18:0/22:4(7Z,10Z,13Z,16Z)/0:0) => Cytidine monophosphate + PE(18:0/22:4(7Z,10Z,13Z,16Z))
CDP-Ethanolamine + DG(18:0/22:5(4Z,7Z,10Z,13Z,16Z)/0:0) => Cytidine monophosphate + PE(18:0/22:5(4Z,7Z,10Z,13Z,16Z))
CDP-Ethanolamine + DG(18:0/22:5(7Z,10Z,13Z,16Z,19Z)/0:0) => Cytidine monophosphate + PE(18:0/22:5(7Z,10Z,13Z,16Z,19Z))
CDP-Ethanolamine + DG(18:0/22:6(4Z,7Z,10Z,13Z,16Z,19Z)/0:0) => Cytidine monophosphate + PE(18:0/22:6(4Z,7Z,10Z,13Z,16Z,19Z))
CDP-Ethanolamine + DG(18:0/24:0/0:0) => Cytidine monophosphate + PE(18:0/24:0)
CDP-Ethanolamine + DG(18:0/24:1(15Z)/0:0) => Cytidine monophosphate + PE(18:0/24:1(15Z))
CDP-Ethanolamine + DG(18:1(11Z)/18:1(11Z)/0:0) => Cytidine monophosphate + PE(18:1(11Z)/18:1(11Z))
CDP-Ethanolamine + DG(18:1(11Z)/18:1(9Z)/0:0) => Cytidine monophosphate + PE(18:1(11Z)/18:1(9Z))
CDP-Ethanolamine + DG(18:1(11Z)/18:2(9Z,12Z)/0:0) => Cytidine monophosphate + PE(18:1(11Z)/18:2(9Z,12Z))
CDP-Ethanolamine + DG(18:1(11Z)/18:3(6Z,9Z,12Z)/0:0) => Cytidine monophosphate + PE(18:1(11Z)/18:3(6Z,9Z,12Z))
CDP-Ethanolamine + DG(18:1(11Z)/18:3(9Z,12Z,15Z)/0:0) => Cytidine monophosphate + PE(18:1(11Z)/18:3(9Z,12Z,15Z))
CDP-Ethanolamine + DG(18:1(11Z)/18:4(6Z,9Z,12Z,15Z)/0:0) => Cytidine monophosphate + PE(18:1(11Z)/18:4(6Z,9Z,12Z,15Z))
CDP-Ethanolamine + DG(18:1(11Z)/20:0/0:0) => Cytidine monophosphate + PE(18:1(11Z)/20:0)
CDP-Ethanolamine + DG(18:1(11Z)/20:1(11Z)/0:0) => Cytidine monophosphate + PE(18:1(11Z)/20:1(11Z))
CDP-Ethanolamine + DG(18:1(11Z)/20:2(11Z,14Z)/0:0) => Cytidine monophosphate + PE(18:1(11Z)/20:2(11Z,14Z))
CDP-Ethanolamine + DG(18:1(11Z)/20:3(5Z,8Z,11Z)/0:0) => Cytidine monophosphate + PE(18:1(11Z)/20:3(5Z,8Z,11Z))
CDP-Ethanolamine + DG(18:1(11Z)/20:3(8Z,11Z,14Z)/0:0) => Cytidine monophosphate + PE(18:1(11Z)/20:3(8Z,11Z,14Z))
CDP-Ethanolamine + DG(18:1(11Z)/20:4(5Z,8Z,11Z,14Z)/0:0) => Cytidine monophosphate + PE(18:1(11Z)/20:4(5Z,8Z,11Z,14Z))
CDP-Ethanolamine + DG(18:1(11Z)/20:4(8Z,11Z,14Z,17Z)/0:0) => Cytidine monophosphate + PE(18:1(11Z)/20:4(8Z,11Z,14Z,17Z))
CDP-Ethanolamine + DG(18:1(11Z)/20:5(5Z,8Z,11Z,14Z,17Z)/0:0) => Cytidine monophosphate + PE(18:1(11Z)/20:5(5Z,8Z,11Z,14Z,17Z))
CDP-Ethanolamine + DG(18:1(11Z)/22:0/0:0) => Cytidine monophosphate + PE(18:1(11Z)/22:0)
CDP-Ethanolamine + DG(18:1(11Z)/22:1(13Z)/0:0) => Cytidine monophosphate + PE(18:1(11Z)/22:1(13Z))
CDP-Ethanolamine + DG(18:1(11Z)/22:2(13Z,16Z)/0:0) => Cytidine monophosphate + PE(18:1(11Z)/22:2(13Z,16Z))
CDP-Ethanolamine + DG(18:1(11Z)/22:4(7Z,10Z,13Z,16Z)/0:0) => Cytidine monophosphate + PE(18:1(11Z)/22:4(7Z,10Z,13Z,16Z))
CDP-Ethanolamine + DG(18:1(11Z)/22:5(4Z,7Z,10Z,13Z,16Z)/0:0) => Cytidine monophosphate + PE(18:1(11Z)/22:5(4Z,7Z,10Z,13Z,16Z))
CDP-Ethanolamine + DG(18:1(11Z)/22:5(7Z,10Z,13Z,16Z,19Z)/0:0) => Cytidine monophosphate + PE(18:1(11Z)/22:5(7Z,10Z,13Z,16Z,19Z))
CDP-Ethanolamine + DG(14:0/14:0/0:0) => Cytidine monophosphate + PE(14:0/14:0)
CDP-Ethanolamine + DG(18:1(11Z)/22:6(4Z,7Z,10Z,13Z,16Z,19Z)/0:0) => Cytidine monophosphate + PE(18:1(11Z)/22:6(4Z,7Z,10Z,13Z,16Z,19Z))
CDP-Ethanolamine + DG(18:1(11Z)/24:0/0:0) => Cytidine monophosphate + PE(18:1(11Z)/24:0)
CDP-Ethanolamine + DG(18:1(11Z)/24:1(15Z)/0:0) => Cytidine monophosphate + PE(18:1(11Z)/24:1(15Z))
CDP-Ethanolamine + DG(18:1(9Z)/18:1(9Z)/0:0) => Cytidine monophosphate + PE(18:1(9Z)/18:1(9Z))
CDP-Ethanolamine + DG(18:1(9Z)/18:2(9Z,12Z)/0:0) => Cytidine monophosphate + PE(18:1(9Z)/18:2(9Z,12Z))
CDP-Ethanolamine + DG(14:0/14:1(9Z)/0:0) => Cytidine monophosphate + PE(14:0/14:1(9Z))
CDP-Ethanolamine + DG(18:1(9Z)/18:3(6Z,9Z,12Z)/0:0) => Cytidine monophosphate + PE(18:1(9Z)/18:3(6Z,9Z,12Z))
CDP-Ethanolamine + DG(18:1(9Z)/18:3(9Z,12Z,15Z)/0:0) => Cytidine monophosphate + PE(18:1(9Z)/18:3(9Z,12Z,15Z))
CDP-Ethanolamine + DG(18:1(9Z)/18:4(6Z,9Z,12Z,15Z)/0:0) => Cytidine monophosphate + PE(18:1(9Z)/18:4(6Z,9Z,12Z,15Z))
CDP-Ethanolamine + DG(14:0/15:0/0:0) => Cytidine monophosphate + PE(14:0/15:0)
CDP-Ethanolamine + DG(18:1(9Z)/20:0/0:0) => Cytidine monophosphate + PE(18:1(9Z)/20:0)
CDP-Ethanolamine + DG(18:1(9Z)/20:1(11Z)/0:0) => Cytidine monophosphate + PE(18:1(9Z)/20:1(11Z))
CDP-Ethanolamine + DG(18:1(9Z)/20:2(11Z,14Z)/0:0) => Cytidine monophosphate + PE(18:1(9Z)/20:2(11Z,14Z))
CDP-Ethanolamine + DG(18:1(9Z)/20:3(5Z,8Z,11Z)/0:0) => Cytidine monophosphate + PE(18:1(9Z)/20:3(5Z,8Z,11Z))
CDP-Ethanolamine + DG(14:0/16:0/0:0) => Cytidine monophosphate + PE(14:0/16:0)
CDP-Ethanolamine + DG(18:1(9Z)/20:3(8Z,11Z,14Z)/0:0) => Cytidine monophosphate + PE(18:1(9Z)/20:3(8Z,11Z,14Z))
CDP-Ethanolamine + DG(18:1(9Z)/20:4(5Z,8Z,11Z,14Z)/0:0) => Cytidine monophosphate + PE(18:1(9Z)/20:4(5Z,8Z,11Z,14Z))
CDP-Ethanolamine + DG(18:1(9Z)/20:4(8Z,11Z,14Z,17Z)/0:0) => Cytidine monophosphate + PE(18:1(9Z)/20:4(8Z,11Z,14Z,17Z))
CDP-Ethanolamine + DG(18:1(9Z)/20:5(5Z,8Z,11Z,14Z,17Z)/0:0) => Cytidine monophosphate + PE(18:1(9Z)/20:5(5Z,8Z,11Z,14Z,17Z))
CDP-Ethanolamine + DG(18:1(9Z)/22:0/0:0) => Cytidine monophosphate + PE(18:1(9Z)/22:0)
CDP-Ethanolamine + DG(18:1(9Z)/22:1(13Z)/0:0) => Cytidine monophosphate + PE(18:1(9Z)/22:1(13Z))
CDP-Ethanolamine + DG(14:0/16:1(9Z)/0:0) => Cytidine monophosphate + PE(14:0/16:1(9Z))
CDP-Ethanolamine + DG(18:1(9Z)/22:2(13Z,16Z)/0:0) => Cytidine monophosphate + PE(18:1(9Z)/22:2(13Z,16Z))
CDP-Ethanolamine + DG(18:1(9Z)/22:4(7Z,10Z,13Z,16Z)/0:0) => Cytidine monophosphate + PE(18:1(9Z)/22:4(7Z,10Z,13Z,16Z))
CDP-Ethanolamine + DG(18:1(9Z)/22:5(4Z,7Z,10Z,13Z,16Z)/0:0) => Cytidine monophosphate + PE(18:1(9Z)/22:5(4Z,7Z,10Z,13Z,16Z))
CDP-Ethanolamine + DG(18:1(9Z)/22:5(7Z,10Z,13Z,16Z,19Z)/0:0) => Cytidine monophosphate + PE(18:1(9Z)/22:5(7Z,10Z,13Z,16Z,19Z))
CDP-Ethanolamine + DG(18:1(9Z)/22:6(4Z,7Z,10Z,13Z,16Z,19Z)/0:0) => Cytidine monophosphate + PE(18:1(9Z)/22:6(4Z,7Z,10Z,13Z,16Z,19Z))
CDP-Ethanolamine + DG(18:1(9Z)/24:0/0:0) => Cytidine monophosphate + PE(18:1(9Z)/24:0)
CDP-Ethanolamine + DG(18:1(9Z)/24:1(15Z)/0:0) => Cytidine monophosphate + PE(18:1(9Z)/24:1(15Z))
CDP-Ethanolamine + DG(18:2(9Z,12Z)/18:2(9Z,12Z)/0:0) => Cytidine monophosphate + PE(18:2(9Z,12Z)/18:2(9Z,12Z))
CDP-Ethanolamine + DG(14:0/18:0/0:0) => Cytidine monophosphate + PE(14:0/18:0)
CDP-Ethanolamine + DG(18:2(9Z,12Z)/18:3(6Z,9Z,12Z)/0:0) => Cytidine monophosphate + PE(18:2(9Z,12Z)/18:3(6Z,9Z,12Z))
CDP-Ethanolamine + DG(18:2(9Z,12Z)/18:3(9Z,12Z,15Z)/0:0) => Cytidine monophosphate + PE(18:2(9Z,12Z)/18:3(9Z,12Z,15Z))
CDP-Ethanolamine + DG(14:0/18:1(11Z)/0:0) => Cytidine monophosphate + PE(14:0/18:1(11Z))
CDP-Ethanolamine + DG(18:2(9Z,12Z)/18:4(6Z,9Z,12Z,15Z)/0:0) => Cytidine monophosphate + PE(18:2(9Z,12Z)/18:4(6Z,9Z,12Z,15Z))
CDP-Ethanolamine + DG(18:2(9Z,12Z)/20:0/0:0) => Cytidine monophosphate + PE(18:2(9Z,12Z)/20:0)
CDP-Ethanolamine + DG(18:2(9Z,12Z)/20:1(11Z)/0:0) => Cytidine monophosphate + PE(18:2(9Z,12Z)/20:1(11Z))
CDP-Ethanolamine + DG(14:0/18:1(9Z)/0:0) => Cytidine monophosphate + PE(14:0/18:1(9Z))
CDP-Ethanolamine + DG(18:2(9Z,12Z)/20:2(11Z,14Z)/0:0) => Cytidine monophosphate + PE(18:2(9Z,12Z)/20:2(11Z,14Z))
CDP-Ethanolamine + DG(18:2(9Z,12Z)/20:3(5Z,8Z,11Z)/0:0) => Cytidine monophosphate + PE(18:2(9Z,12Z)/20:3(5Z,8Z,11Z))
CDP-Ethanolamine + DG(18:2(9Z,12Z)/20:3(8Z,11Z,14Z)/0:0) => Cytidine monophosphate + PE(18:2(9Z,12Z)/20:3(8Z,11Z,14Z))
CDP-Ethanolamine + DG(18:2(9Z,12Z)/20:4(5Z,8Z,11Z,14Z)/0:0) => Cytidine monophosphate + PE(18:2(9Z,12Z)/20:4(5Z,8Z,11Z,14Z))
CDP-Ethanolamine + DG(18:2(9Z,12Z)/20:4(8Z,11Z,14Z,17Z)/0:0) => Cytidine monophosphate + PE(18:2(9Z,12Z)/20:4(8Z,11Z,14Z,17Z))
CDP-Ethanolamine + DG(18:2(9Z,12Z)/20:5(5Z,8Z,11Z,14Z,17Z)/0:0) => Cytidine monophosphate + PE(18:2(9Z,12Z)/20:5(5Z,8Z,11Z,14Z,17Z))
CDP-Ethanolamine + DG(18:2(9Z,12Z)/22:0/0:0) => Cytidine monophosphate + PE(18:2(9Z,12Z)/22:0)
CDP-Ethanolamine + DG(14:0/18:2(9Z,12Z)/0:0) => Cytidine monophosphate + PE(14:0/18:2(9Z,12Z))
CDP-Ethanolamine + DG(18:2(9Z,12Z)/22:1(13Z)/0:0) => Cytidine monophosphate + PE(18:2(9Z,12Z)/22:1(13Z))
CDP-Ethanolamine + DG(18:2(9Z,12Z)/22:2(13Z,16Z)/0:0) => Cytidine monophosphate + PE(18:2(9Z,12Z)/22:2(13Z,16Z))
CDP-Ethanolamine + DG(18:2(9Z,12Z)/22:4(7Z,10Z,13Z,16Z)/0:0) => Cytidine monophosphate + PE(18:2(9Z,12Z)/22:4(7Z,10Z,13Z,16Z))
CDP-Ethanolamine + DG(18:2(9Z,12Z)/22:5(4Z,7Z,10Z,13Z,16Z)/0:0) => Cytidine monophosphate + PE(18:2(9Z,12Z)/22:5(4Z,7Z,10Z,13Z,16Z))
CDP-Ethanolamine + DG(18:2(9Z,12Z)/22:5(7Z,10Z,13Z,16Z,19Z)/0:0) => Cytidine monophosphate + PE(18:2(9Z,12Z)/22:5(7Z,10Z,13Z,16Z,19Z))
CDP-Ethanolamine + DG(18:2(9Z,12Z)/22:6(4Z,7Z,10Z,13Z,16Z,19Z)/0:0) => Cytidine monophosphate + PE(18:2(9Z,12Z)/22:6(4Z,7Z,10Z,13Z,16Z,19Z))
CDP-Ethanolamine + DG(18:2(9Z,12Z)/24:0/0:0) => Cytidine monophosphate + PE(18:2(9Z,12Z)/24:0)
CDP-Ethanolamine + DG(14:0/18:3(6Z,9Z,12Z)/0:0) => Cytidine monophosphate + PE(14:0/18:3(6Z,9Z,12Z))
CDP-Ethanolamine + DG(18:2(9Z,12Z)/24:1(15Z)/0:0) => Cytidine monophosphate + PE(18:2(9Z,12Z)/24:1(15Z))
CDP-Ethanolamine + DG(18:3(6Z,9Z,12Z)/18:3(6Z,9Z,12Z)/0:0) => Cytidine monophosphate + PE(18:3(6Z,9Z,12Z)/18:3(6Z,9Z,12Z))
CDP-Ethanolamine + DG(18:3(6Z,9Z,12Z)/18:3(9Z,12Z,15Z)/0:0) => Cytidine monophosphate + PE(18:3(6Z,9Z,12Z)/18:3(9Z,12Z,15Z))
CDP-Ethanolamine + DG(18:3(6Z,9Z,12Z)/18:4(6Z,9Z,12Z,15Z)/0:0) => Cytidine monophosphate + PE(18:3(6Z,9Z,12Z)/18:4(6Z,9Z,12Z,15Z))
CDP-Ethanolamine + DG(14:0/18:3(9Z,12Z,15Z)/0:0) => Cytidine monophosphate + PE(14:0/18:3(9Z,12Z,15Z))
CDP-Ethanolamine + DG(18:3(6Z,9Z,12Z)/20:0/0:0) => Cytidine monophosphate + PE(18:3(6Z,9Z,12Z)/20:0)
CDP-Ethanolamine + DG(18:3(6Z,9Z,12Z)/20:1(11Z)/0:0) => Cytidine monophosphate + PE(18:3(6Z,9Z,12Z)/20:1(11Z))
CDP-Ethanolamine + DG(18:3(6Z,9Z,12Z)/20:2(11Z,14Z)/0:0) => Cytidine monophosphate + PE(18:3(6Z,9Z,12Z)/20:2(11Z,14Z))
CDP-Ethanolamine + DG(18:3(6Z,9Z,12Z)/20:3(5Z,8Z,11Z)/0:0) => Cytidine monophosphate + PE(18:3(6Z,9Z,12Z)/20:3(5Z,8Z,11Z))
CDP-Ethanolamine + DG(14:0/18:4(6Z,9Z,12Z,15Z)/0:0) => Cytidine monophosphate + PE(14:0/18:4(6Z,9Z,12Z,15Z))
CDP-Ethanolamine + DG(18:3(6Z,9Z,12Z)/20:3(8Z,11Z,14Z)/0:0) => Cytidine monophosphate + PE(18:3(6Z,9Z,12Z)/20:3(8Z,11Z,14Z))
CDP-Ethanolamine + DG(18:3(6Z,9Z,12Z)/20:4(5Z,8Z,11Z,14Z)/0:0) => Cytidine monophosphate + PE(18:3(6Z,9Z,12Z)/20:4(5Z,8Z,11Z,14Z))
CDP-Ethanolamine + DG(18:3(6Z,9Z,12Z)/20:4(8Z,11Z,14Z,17Z)/0:0) => Cytidine monophosphate + PE(18:3(6Z,9Z,12Z)/20:4(8Z,11Z,14Z,17Z))
CDP-Ethanolamine + DG(18:3(6Z,9Z,12Z)/20:5(5Z,8Z,11Z,14Z,17Z)/0:0) => Cytidine monophosphate + PE(18:3(6Z,9Z,12Z)/20:5(5Z,8Z,11Z,14Z,17Z))
CDP-Ethanolamine + DG(18:3(6Z,9Z,12Z)/22:0/0:0) => Cytidine monophosphate + PE(18:3(6Z,9Z,12Z)/22:0)
CDP-Ethanolamine + DG(18:3(6Z,9Z,12Z)/22:1(13Z)/0:0) => Cytidine monophosphate + PE(18:3(6Z,9Z,12Z)/22:1(13Z))
CDP-Ethanolamine + DG(14:0/20:0/0:0) => Cytidine monophosphate + PE(14:0/20:0)
CDP-Ethanolamine + DG(18:3(6Z,9Z,12Z)/22:2(13Z,16Z)/0:0) => Cytidine monophosphate + PE(18:3(6Z,9Z,12Z)/22:2(13Z,16Z))
CDP-Ethanolamine + DG(18:3(6Z,9Z,12Z)/22:4(7Z,10Z,13Z,16Z)/0:0) => Cytidine monophosphate + PE(18:3(6Z,9Z,12Z)/22:4(7Z,10Z,13Z,16Z))
CDP-Ethanolamine + DG(18:3(6Z,9Z,12Z)/22:5(4Z,7Z,10Z,13Z,16Z)/0:0) => Cytidine monophosphate + PE(18:3(6Z,9Z,12Z)/22:5(4Z,7Z,10Z,13Z,16Z))
CDP-Ethanolamine + DG(18:3(6Z,9Z,12Z)/22:5(7Z,10Z,13Z,16Z,19Z)/0:0) => Cytidine monophosphate + PE(18:3(6Z,9Z,12Z)/22:5(7Z,10Z,13Z,16Z,19Z))
CDP-Ethanolamine + DG(18:3(6Z,9Z,12Z)/22:6(4Z,7Z,10Z,13Z,16Z,19Z)/0:0) => Cytidine monophosphate + PE(18:3(6Z,9Z,12Z)/22:6(4Z,7Z,10Z,13Z,16Z,19Z))
CDP-Ethanolamine + DG(18:3(6Z,9Z,12Z)/24:0/0:0) => Cytidine monophosphate + PE(18:3(6Z,9Z,12Z)/24:0)
CDP-Ethanolamine + DG(18:3(6Z,9Z,12Z)/24:1(15Z)/0:0) => Cytidine monophosphate + PE(18:3(6Z,9Z,12Z)/24:1(15Z))
CDP-Ethanolamine + DG(18:3(9Z,12Z,15Z)/18:3(9Z,12Z,15Z)/0:0) => Cytidine monophosphate + PE(18:3(9Z,12Z,15Z)/18:3(9Z,12Z,15Z))
CDP-Ethanolamine + DG(14:0/20:1(11Z)/0:0) => Cytidine monophosphate + PE(14:0/20:1(11Z))
CDP-Ethanolamine + DG(18:3(9Z,12Z,15Z)/18:4(6Z,9Z,12Z,15Z)/0:0) => Cytidine monophosphate + PE(18:3(9Z,12Z,15Z)/18:4(6Z,9Z,12Z,15Z))
CDP-Ethanolamine + DG(18:3(9Z,12Z,15Z)/20:0/0:0) => Cytidine monophosphate + PE(18:3(9Z,12Z,15Z)/20:0)
CDP-Ethanolamine + DG(18:3(9Z,12Z,15Z)/20:1(11Z)/0:0) => Cytidine monophosphate + PE(18:3(9Z,12Z,15Z)/20:1(11Z))
CDP-Ethanolamine + DG(14:0/20:2(11Z,14Z)/0:0) => Cytidine monophosphate + PE(14:0/20:2(11Z,14Z))
CDP-Ethanolamine + DG(18:3(9Z,12Z,15Z)/20:2(11Z,14Z)/0:0) => Cytidine monophosphate + PE(18:3(9Z,12Z,15Z)/20:2(11Z,14Z))
CDP-Ethanolamine + DG(18:3(9Z,12Z,15Z)/20:3(5Z,8Z,11Z)/0:0) => Cytidine monophosphate + PE(18:3(9Z,12Z,15Z)/20:3(5Z,8Z,11Z))
CDP-Ethanolamine + DG(18:3(9Z,12Z,15Z)/20:3(8Z,11Z,14Z)/0:0) => Cytidine monophosphate + PE(18:3(9Z,12Z,15Z)/20:3(8Z,11Z,14Z))
CDP-Ethanolamine + DG(18:3(9Z,12Z,15Z)/20:4(5Z,8Z,11Z,14Z)/0:0) => Cytidine monophosphate + PE(18:3(9Z,12Z,15Z)/20:4(5Z,8Z,11Z,14Z))
CDP-Ethanolamine + DG(18:3(9Z,12Z,15Z)/20:4(8Z,11Z,14Z,17Z)/0:0) => Cytidine monophosphate + PE(18:3(9Z,12Z,15Z)/20:4(8Z,11Z,14Z,17Z))
CDP-Ethanolamine + DG(18:3(9Z,12Z,15Z)/20:5(5Z,8Z,11Z,14Z,17Z)/0:0) => Cytidine monophosphate + PE(18:3(9Z,12Z,15Z)/20:5(5Z,8Z,11Z,14Z,17Z))
CDP-Ethanolamine + DG(18:3(9Z,12Z,15Z)/22:0/0:0) => Cytidine monophosphate + PE(18:3(9Z,12Z,15Z)/22:0)
CDP-Ethanolamine + DG(14:0/20:3(5Z,8Z,11Z)/0:0) => Cytidine monophosphate + PE(14:0/20:3(5Z,8Z,11Z))
CDP-Ethanolamine + DG(18:3(9Z,12Z,15Z)/22:1(13Z)/0:0) => Cytidine monophosphate + PE(18:3(9Z,12Z,15Z)/22:1(13Z))
CDP-Ethanolamine + DG(18:3(9Z,12Z,15Z)/22:2(13Z,16Z)/0:0) => Cytidine monophosphate + PE(18:3(9Z,12Z,15Z)/22:2(13Z,16Z))
CDP-Ethanolamine + DG(18:3(9Z,12Z,15Z)/22:4(7Z,10Z,13Z,16Z)/0:0) => Cytidine monophosphate + PE(18:3(9Z,12Z,15Z)/22:4(7Z,10Z,13Z,16Z))
CDP-Ethanolamine + DG(18:3(9Z,12Z,15Z)/22:5(4Z,7Z,10Z,13Z,16Z)/0:0) => Cytidine monophosphate + PE(18:3(9Z,12Z,15Z)/22:5(4Z,7Z,10Z,13Z,16Z))
CDP-Ethanolamine + DG(18:3(9Z,12Z,15Z)/22:5(7Z,10Z,13Z,16Z,19Z)/0:0) => Cytidine monophosphate + PE(18:3(9Z,12Z,15Z)/22:5(7Z,10Z,13Z,16Z,19Z))
CDP-Ethanolamine + DG(14:0/20:3(8Z,11Z,14Z)/0:0) => Cytidine monophosphate + PE(14:0/20:3(8Z,11Z,14Z))
CDP-Ethanolamine + DG(18:3(9Z,12Z,15Z)/22:6(4Z,7Z,10Z,13Z,16Z,19Z)/0:0) => Cytidine monophosphate + PE(18:3(9Z,12Z,15Z)/22:6(4Z,7Z,10Z,13Z,16Z,19Z))
CDP-Ethanolamine + DG(18:3(9Z,12Z,15Z)/24:0/0:0) => Cytidine monophosphate + PE(18:3(9Z,12Z,15Z)/24:0)
CDP-Ethanolamine + DG(18:3(9Z,12Z,15Z)/24:1(15Z)/0:0) => Cytidine monophosphate + PE(18:3(9Z,12Z,15Z)/24:1(15Z))
CDP-Ethanolamine + DG(18:4(6Z,9Z,12Z,15Z)/18:4(6Z,9Z,12Z,15Z)/0:0) => Cytidine monophosphate + PE(18:4(6Z,9Z,12Z,15Z)/18:4(6Z,9Z,12Z,15Z))
CDP-Ethanolamine + DG(18:4(6Z,9Z,12Z,15Z)/20:0/0:0) => Cytidine monophosphate + PE(18:4(6Z,9Z,12Z,15Z)/20:0)
CDP-Ethanolamine + DG(18:4(6Z,9Z,12Z,15Z)/20:1(11Z)/0:0) => Cytidine monophosphate + PE(18:4(6Z,9Z,12Z,15Z)/20:1(11Z))
CDP-Ethanolamine + DG(18:4(6Z,9Z,12Z,15Z)/20:2(11Z,14Z)/0:0) => Cytidine monophosphate + PE(18:4(6Z,9Z,12Z,15Z)/20:2(11Z,14Z))
CDP-Ethanolamine + DG(18:4(6Z,9Z,12Z,15Z)/20:3(5Z,8Z,11Z)/0:0) => Cytidine monophosphate + PE(18:4(6Z,9Z,12Z,15Z)/20:3(5Z,8Z,11Z))
CDP-Ethanolamine + DG(18:4(6Z,9Z,12Z,15Z)/20:3(8Z,11Z,14Z)/0:0) => Cytidine monophosphate + PE(18:4(6Z,9Z,12Z,15Z)/20:3(8Z,11Z,14Z))
CDP-Ethanolamine + DG(18:4(6Z,9Z,12Z,15Z)/20:4(5Z,8Z,11Z,14Z)/0:0) => Cytidine monophosphate + PE(18:4(6Z,9Z,12Z,15Z)/20:4(5Z,8Z,11Z,14Z))
CDP-Ethanolamine + DG(14:0/20:4(5Z,8Z,11Z,14Z)/0:0) => Cytidine monophosphate + PE(14:0/20:4(5Z,8Z,11Z,14Z))
CDP-Ethanolamine + DG(18:4(6Z,9Z,12Z,15Z)/20:4(8Z,11Z,14Z,17Z)/0:0) => Cytidine monophosphate + PE(18:4(6Z,9Z,12Z,15Z)/20:4(8Z,11Z,14Z,17Z))
CDP-Ethanolamine + DG(18:4(6Z,9Z,12Z,15Z)/20:5(5Z,8Z,11Z,14Z,17Z)/0:0) => Cytidine monophosphate + PE(18:4(6Z,9Z,12Z,15Z)/20:5(5Z,8Z,11Z,14Z,17Z))

Protein: Ethanolaminephosphotransferase 1 (gene SELI, UniProt Q17QM4, BMDBP00391) (part 1 of 6)